iAM_Pc455: Alternate Carbon Metabolism
Organism: Plasmodium cynomolgi strain B
10 reactions and 8 genes.
The model file names no subsystems; reactions are grouped by the subsystem or pathway that their identifiers have in BiGG, VMH, KEGG or MetaCyc, so a group may be only a fragment of its pathway.

- ATP + Glycerol => ADP + Glycerol 3-phosphate + H+ in the cytosol. Glycerol kinase (EC 2.7.1.30), encoded by PCYB_121220.
- D-Glucose 1-phosphate <=> D-Glucose 6-phosphate in the cytosol. Phosphoglucomutase (EC 5.4.2.2, 5.4.2.8, 5.4.2.5), encoded by PCYB_082230.
- 2-Deoxy-D-ribose 5-phosphate <=> Acetaldehyde + Glyceraldehyde 3-phosphate in the cytosol. Deoxyribose-phosphate aldolase (EC 4.1.2.4), encoded by PCYB_061590.
- ATP + D-Gluconate => 6-Phospho-D-gluconate + ADP + H+ in the cytosol. Gluconokinase (EC 2.7.1.12), encoded by PCYB_121220.
- ATP + D-Mannose => ADP + H+ + D-Mannose 6-phosphate in the cytosol. Hexokinase (D-mannose:ATP) (EC 2.7.1.1, 2.7.1.7), encoded by PCYB_113380.
- D-Mannose 6-phosphate <=> D-Fructose 6-phosphate in the cytosol. Mannose-6-phosphate isomerase (EC 5.3.1.8), encoded by PCYB_012520.
- D-Fructose 6-phosphate + H2O => D-Fructose + Phosphate in the cytosol. D-fructose 6-phosphate phosphatase, encoded by PCYB_143210 or PCYB_052660.
- ATP + D-Fructose => ADP + D-Fructose 6-phosphate + H+ in the cytosol. Hexokinase (D-fructose:ATP) (EC 2.7.1.1, 2.7.1.4), encoded by PCYB_113380.
- D-Mannose 1-phosphate <=> D-Mannose 6-phosphate in the cytosol. Phosphomannomutase (EC 5.4.2.8), encoded by PCYB_061170.
- Alpha-D-Ribose 1-phosphate <=> Alpha-D-Ribose 5-phosphate in the cytosol. Phosphopentomutase (EC 5.4.2.7, 5.4.2.2), encoded by PCYB_082230.